Reaction: 4 a reduced ferredoxin [iron-sulfur] cluster (MNXM169) + 4 H(+) (MNXM1) + 2 O2 (MNXM735438) + deoxyspectinabilin (MNXM746884) = 4 an oxidized ferredoxin [iron-sulfur] cluster (MNXM178) + spectinabilin (MNXM746883) + 3 H2O (WATER)
Mass and charge balanced.
Compounds:
- a reduced ferredoxin [iron-sulfur] cluster (MNXM169; metacycM:Reduced-ferredoxins), Fe2S2*8, charge 1, SMILES [*][*][Fe+2]1([*][*])[S-2][Fe+3]([*][*])([*][*])[S-2]1
- H(+) (MNXM1; mnx:PROTON), H, charge 1, SMILES [H+]
- O2 (MNXM735438; chebi:15379), O2, charge 0, SMILES O=O
- deoxyspectinabilin (MNXM746884; chebi:142843), C28H33NO5, charge 0, SMILES COC1=C(C)C(=O)C(C)=C(CC/C(C)=C/C(C)=C/C(C)=C/C(C)=C/C2=CC=C([N+](=O)[O-])C=C2)O1
- an oxidized ferredoxin [iron-sulfur] cluster (MNXM178; metacycM:Oxidized-ferredoxins), Fe2S2*8, charge 2, SMILES [*][*][Fe+3]1([*][*])[S-2][Fe+3]([*][*])([*][*])[S-2]1
- spectinabilin (MNXM746883; chebi:142841), C28H31NO6, charge 0, SMILES COC1=C(C)C(=O)C(C)=C([C@H]2C/C(=C/C(C)=C/C(C)=C/C(C)=C/C3=CC=C([N+](=O)[O-])C=C3)CO2)O1
- H2O (WATER; mnx:WATER), H2O, charge 0, SMILES [H]O[H]

The same reaction in each source database:
- MetaCyc: deoxyspectinabilin + 2 dioxygen + 4 a reduced ferredoxin [iron-sulfur] cluster + 4 H+ => spectinabilin + 3 H2O + 4 an oxidized ferredoxin [iron-sulfur] cluster

Names: luteothin monooxygenase
EC numbers: 1.14.15.37 (luteothin monooxygenase)
Source identifiers: MetaCyc RXN-20238
MetaNetX MNXR164672
